Candidate Homo sapiens genes, from OCR of the figure and alias matching: MAPK8, LHB, MAPK11, MAPK1, CGA, GNRH1, MAPK10, MAPK14, MAPK9, EIF2AK3, FSHB, MAPK13, MAPK3, MAPK12

Caption: Role of the mitogen-activated protein kinase/extracellular-signal-regulated kinase pathway in the pituitary and ovary.(a) GnRH released from hypothalamus binds to GnRH receptor on anterior pituitary gonadotropic cells, leading to MAPK/ERK pathway activation. Activated ERK will regulate expression of genes involved in gonadotropin synthesis including αGSU, LHβ and FSHβ. The expression of MAPK phosphatases is also regulated by activated ERK in order to control ERK function; (b) pituitary-secreted LH and FSH in granulosa cell causes ERK activation and subsequent p-ERK accumulation and steroidogenesis. Synthesized steroids will inhibit pituitary and hypothalamic function in a negative feedback loop.αGSU, gonadotropin α subunit; E2; estradiol, ERK, extracellular-signal-regulated kinase; FSH, follicle-stimulating hormone; FSHβ, FSH beta; GnRH, gonadotropin-releasing hormone; LH, luteinizing hormone; LHβ, LH beta; MAPK, mitogen-activated protein kinase; p-ERK, phosphorylated ERK; P4; progesterone; GNRHR, gonadotropin-releasing hormone receptor.
Paper: The role of mitogen-activated protein kinase–extracellular receptor kinase pathway in female fertility outcomes: a focus on pituitary gonadotropins regulation. Samira Kahnamouyi, et al. Ther Adv Endocrinol Metab. 2018 Jul;9(7):209-215. PMC6022971, F2
Pathway figure: The role of mitogen-activated protein kinase–extracellular receptor kinase pathway in female fertility outcomes: a focus on pituitary gonadotropins regulation.
